UDP-α-D-xylose biosynthesis

Organisms with evidence: Arabidopsis thaliana col, Glycine max, Mus musculus, Nicotiana tabacum, Sinorhizobium meliloti 1021
Source: MetaCyc

Identifier: PWY-4821
Synonyms: UDP-α-D-xylose biosynthesis; UDP-xylose biosynthesis; UDP-D-xylose biosynthesis
Pathway class: UDP-sugar Biosynthesis
Part of: UDP-sugars interconversion
Sub-pathways: UDP-alpha-D-glucuronate biosynthesis (from UDP-glucose)
Linked pathways: UDP-α-D-glucose -> UDP-alpha-D-glucose biosynthesis
Expected taxonomic range: Rhizobiaceae; Eukaryota
Key reactions: UDP-glucuronate decarboxylase
References: PMID 15821883, 20847005, 12481102, 15655675, 8938413

Summary:
General Background

UDP-α-D-xylose is a nucleotide sugar involved in the synthesis of diverse plant cell wall hemicelluloses (xyloglucan, xylan) and minor plant metabolites. It is also required for the synthesis of glycoproteins, animal proteoglycans and fungal polysaccharides (for review see [PMID 12481102]).

This Pathway in Plants:

In plants, the biosynthesis of UDP-α-D-xylose occurs both in the cytosol and in membrane-bound compartments. The major biosynthesis route occurs through the conversion of UDP-α-D-glucose (UDP-Glc). This conversion involves two enzymatic steps: the oxidation of UDP-α-D-glucose to UDP-α-D-glucuronate (UDP-GlcA) by a UDP-glucose dehydrogenase and the subsequent decarboxylation to UDP-α-D-xylose by a UDP-glucuronate decarboxylase. Regulation of these enzymes is important in understanding the partitioning of carbon into hemicellulose away from starch, sucrose and cellulose, which are irreversible processes. Biochemical evidence suggests that the timing of expression of UDP-glucose dehydrogenase and to some extent that of UDP-glucuronate decarboxylase may control the flux of carbon into hemicellulose in vascular differentiating tissues.

Key Notes on the Enzymes:

In plants, two different types of UDP-Glc dehydrogenases have been identified so far: the first type, exemplified by the UDP-Glc dehydrogenase isolated from soybean nodules [PMID 8938413], has a unique catalytic activity towards UDP-Glc (EC 1.1.1.22); the second type exemplified by the mammalian-like tobacco dehydrogenase [PMID 15821883] has dual dehydrogenase activities towards UDP-Glc (EC 1.1.1.22) and ethanol (EC 1.1.1.1). Similarly, biochemical analysis of UDP-glucuronate decarboxylases suggests that this enzyme may come in different forms [PMID 15821883].

This Pathway in Bacteria:

There is also evidence for this pathway in plant-associated bacteria belonging to the family Rhizobiaceae. Rhizobia are soil bacteria that fix nitrogen in the root nodules of some leguminous plants. In Sinorhizobium meliloti 1021 an operon was identified that contains genes uxe and uxs1 encoding UDP-xylose 4-epimerase and UDP-xylose synthase 1, respectively. Data from real-time 1H-NMR spectroscopy demonstrated the conversion of UDP-α-D-glucuronate to UDP-α-D-xylose, and UDP-α-D-xylose to UDP-β-L-arabinopyranose. These UDP-sugars are then used for the biosynthesis of xylose-containing and arabinose-containing cell surface glycans. Their pathways and the roles that they play in nodulation are only beginning to be elucidated [PMID 20847005].

Two orthologs of each gene encoding active enzymes were also identified in other rhizobial species including Rhizobium leguminosarum bv. viciae 3841 (loci R10559 and R10078 for uxe, R10560 and R10077 for uxs). These observations were cited in [PMID 20847005] as unpublished data.

Reaction steps:
1. UDP-α-D-glucose + H2O + 2 NAD+ => UDP-α-D-glucuronate + 2 NADH + 3 H+ (EC 1.1.1.22; UGD-RXN)
   enzyme: UDP-glucose dehydrogenase, gene not recorded
   enzyme: UDP-glucose 6-dehydrogenase [Bacillus subtilis], encoded by tuaD (BSU35580); located in cytosol
   enzyme: UDP-glucose 6-dehydrogenase [Streptococcus pneumoniae], encoded by ugd (Q57346)
   enzyme: UDP-glucose dehydrogenase, gene not recorded; inhibited by UDP-α-D-xylose (competitive), NADH (competitive), p-chloromercuribenzoate, UDP-α-D-glucuronate (competitive)
   enzyme: UDP-glucose 6-dehydrogenase [Haloferax volcanii], encoded by aglM (HVO_1531)
   enzyme: UDP-glucose dehydrogenase [Nicotiana tabacum], encoded by ADH2 (Q6IVK8)
   enzyme: UDP-glucose 6-dehydrogenase [Escherichia coli], encoded by ugd (b2028); activated by NADH; located in cytosol
   enzyme: UDP-glucose dehydrogenase [Mus musculus], encoded by Ugdh (O70475)
2. UDP-α-D-glucuronate + H+ => UDP-α-D-xylose + CO2 (EC 4.1.1.35; UDP-GLUCURONATE-DECARBOXYLASE-RXN)
   enzyme: UDP-glucuronate decarboxylase [Arabidopsis thaliana], encoded by UXS1 (At3g53520); cofactors: NAD+; located in membrane
   enzyme: UDP-glucuronate decarboxylase [Arabidopsis thaliana], encoded by UXS2 (At3g62830); cofactors: NAD+; activated by dTMP; inhibited by dTTP, UTP, UDP, UDP-α-D-xylose
   enzyme: UDP-glucuronate decarboxylase [Nicotiana tabacum], encoded by UDPGlcADCX1 (Q6IVK5)
   enzyme: UDP-xylose synthase [Sinorhizobium meliloti], encoded by uxs1 (Q92WA4); cofactors: NAD+
   enzyme: UDP-glucuronate decarboxylase [Arabidopsis thaliana], encoded by UXS3 (At5g59290); cofactors: NAD+; inhibited by Ca2+, Mn2+, UDP-α-D-xylose, dTDP, dTTP, UTP; located in cytosol
   enzyme: UDP-D-xylose synthase, gene not recorded (protein UDP-D-glucuronate decarboxylase subunit); cofactors: NAD+; inhibited by 2-mercaptoethanol, UDP-α-D-glucose, UTP, UDP-α-D-xylose, UDP, NADH
   enzyme: UDP-D-xylose synthase [Arabidopsis thaliana], encoded by AXS1 (At2g27860); cofactors: NAD+; inhibited by Mg2+, ammonium, K+, NADH (allosteric), UDP, UDP-α-D-xylose, UDP-α-D-galacturonate

Genes (11): tuaD, ugd, aglM, ADH2, Ugdh, UXS1, UXS2, UDPGlcADCX1, uxs1, UXS3, AXS1
